One subsystem of iECUMN_1333, a genome-scale metabolic model of Escherichia coli UMN026: 4 reactions and 6 genes.

1. Raffinose hydrolase, EC 3.2.1.26
   H2O + Raffinose → D-Fructose + Melibiose  (periplasm)
   Genes: cscA

2. D Galactosamine 6 phosphate isomerase
   N Acetyl D galactosamine 6 phosphate + H2O → D Galactosamine 6 phosphate + Ammonium  (cytosol)
   Genes: agaI

3. N Acetyl D Galactosamine 6 phosphate isomerase, EC 5.3.1.-
   D Galactosamine 6 phosphate + H2O → Ammonium + D-Tagatose 6-phosphate  (cytosol)
   Genes: agaI

4. D Galactosamine transport via PEPPyr  periplasm
   D Galactosamine [periplasm] + Phosphoenolpyruvate [cytosol] → D Galactosamine 6 phosphate [cytosol] + Pyruvate [cytosol]
   Genes: ECUMN_3618 and agaB and agaC and agaD

Subsystem: Alternate Carbon source